Pathway figure: Dental pulp stem cell-derived exosomes suppress M1 macrophage polarization through the ROS-MAPK-NFKB P65 signaling pathway after spinal cord injury
Paper: Dental pulp stem cell-derived exosomes suppress M1 macrophage polarization through the ROS-MAPK-NFκB P65 signaling pathway after spinal cord injury. Chao Liu, et al. J Nanobiotechnology. 2022;20:65. PMC8811988, F8
Possible Homo sapiens genes, matched automatically to the figure's text: MAPK3, MAPK1, RELA, SYT1, GORASP1, WNK1, CORD1

Caption: Schematic diagram showing the effects of dental pulp stem cells-derived exosomes on SCI
